Physostigmine
Capra hircus, Comparative Toxicogenomics Database, MeSH D010830

Effects on cell and tissue processes:
- Physostigmine results in decreased cholinesterase activity, in Plasma (PMID 32795450)
